# Extrinsic apoptotic pathway
KEGG network element N00145, Homo sapiens
Type: Reference

## Definition
TNF -> TNFRSF1A -> (RIPK1+TRADD+TRAF2/5) -> FADD -> CASP8 -> (CASP3,CASP7)

## Steps
1) TNF activates TNFRSF1A.
2) TNFRSF1A activates (RIPK1+TRADD+TRAF2/5) (RIPK1+TRADD+(TRAF2, TRAF5)).
3) (RIPK1+TRADD+TRAF2/5) activates FADD.
4) FADD activates CASP8.
5) CASP8 activates (CASP3,CASP7).

## Genes
TNF; tumor necrosis factor (GeneID 7124)
TNFRSF1A; TNF receptor superfamily member 1A (GeneID 7132)
RIPK1; receptor interacting serine/threonine kinase 1 (GeneID 8737)
TRADD; TNFRSF1A associated via death domain (GeneID 8717)
TRAF2; TNF receptor associated factor 2 (GeneID 7186)
TRAF5; TNF receptor associated factor 5 (GeneID 7188)
FADD; Fas associated via death domain (GeneID 8772)
CASP8; caspase 8 (GeneID 841)
CASP3; caspase 3 (GeneID 836)
CASP7; caspase 7 (GeneID 840)

## Network maps
TNF signaling (nt06516)
Apoptosis (nt06524)
Hepatocellular carcinoma (nt06263)
Apoptosis (cancer) (nt06231)
Huntington disease (nt06461)
Hepatitis C virus (HCV) (nt06163)
Herpes simplex virus 1 (HSV-1) (nt06168)
Human papillomavirus (HPV) (nt06166)

## Pathways
Apoptosis (hsa04210)
TNF signaling pathway (hsa04668)

## References
Vucic D et al. Ubiquitylation in apoptosis: a post-translational modification at the edge of life and death. Nat Rev Mol Cell Biol 12:439-52 (2011) doi:10.1038/nrm3143
Beesoo R et al. Apoptosis inducing lead compounds isolated from marine organisms of potential relevance in cancer treatment. Mutat Res 768:84-97 (2014) doi:10.1016/j.mrfmmm.2014.03.005
MacFarlane M and Williams AC. Apoptosis and disease: a life or death decision. EMBO Rep 5:674-8 (2004) doi:10.1038/sj.embor.7400191
